# PLXNC1
Organism: Homo sapiens
Protein name: Plexin-C1

Ligands in cell-cell communication lists:
- SEMA7A (Semaphorin-7A): listed by Baccin 2019 (via LIANA), CellChatDB (via LIANA), CellChatDB v2, CellPhoneDB (via LIANA), CellPhoneDB v5, CellTalkDB, Cellinker (via LIANA), ConnectomeDB2025, EMBRACE (via LIANA), HPMR (via LIANA), ICELLNET (via LIANA), ICELLNET v2, LIANA consensus, LRdb, NicheNet v1, NicheNet v2, OmniPath ligrecextra, Ramilowski 2015, connectomeDB2020, iTALK; SEMA7 signalling; cell-cell contact; Signaling by Semaphorin; ligand-receptor; Semaphorin; plasma membrane ligand; literature supported; stimulation; PMID 27533782, 22325954, 17671519, 10520995, 20727575, 26633812
- SEMA6D (Semaphorin-6D): listed by Cellinker (via LIANA), NicheNet v2